Curated chemical-gene interactions, Comparative Toxicogenomics Database
Organism: Mus musculus

Interactions in context:
- the compound inhibits the reaction [Cyclophosphamide results in increased cleavage of CASP3 protein] (PMID 38278497)
- the compound inhibits the reaction [Cyclophosphamide results in decreased activity of CAT protein] (PMID 38278497)
- the compound inhibits the reaction [Cyclophosphamide results in increased expression of CKMB protein] (PMID 38278497)
- the compound inhibits the reaction [Cyclophosphamide results in increased expression of IL1B protein] (PMID 38278497)
- the compound inhibits the reaction [Cyclophosphamide results in increased expression of IL6 protein] (PMID 38278497)
- the compound inhibits the reaction [Cyclophosphamide results in increased expression of NLRP3 protein] (PMID 38278497)
- the compound inhibits the reaction [Cyclophosphamide results in increased expression of TLR4 protein] (PMID 38278497)
- the compound inhibits the reaction [Cyclophosphamide results in increased expression of TNF protein] (PMID 38278497)
- the compound inhibits the reaction [Cyclophosphamide results in increased expression of TNNI3 protein] (PMID 38278497)

Effects on cell and tissue processes:
- the compound inhibits the reaction [Cyclophosphamide results in increased apoptotic chromosome condensation], in Heart (PMID 38278497)
- the compound inhibits the reaction [Cyclophosphamide results in increased collagen fibril organization], in Heart (PMID 38278497)
- the compound inhibits the reaction [[Cyclophosphamide results in increased lipid oxidation] which results in increased abundance of Malondialdehyde], in Heart (PMID 38278497)
- the compound inhibits the reaction [[Cyclophosphamide affects nitric oxide metabolic process] which results in increased abundance of Nitrites], in Heart (PMID 38278497)
- the compound inhibits the reaction [Cyclophosphamide results in decreased superoxide dismutase activity], in Heart (PMID 38278497)

Compound: levocabastine (MeSH C047340)
